signal-recognition-particle GTPase
EC 3.6.5.4
Class: Hydrolases > Acting on acid anhydrides > Acting on GTP to facilitate cellular and subcellular movement
Systematic name: GTP phosphohydrolase (protein-synthesis-assisting)

## Reaction
* GTP + H2O = GDP + phosphate

## Reactions in KEGG
* GTP + H2O <=> GDP + Orthophosphate (R00335)

## Substrates
* GTP; H2O

## Products
* GDP; phosphate

## Comment
* Activity is associated with the signal-recognition particle (a protein- and RNA-containing structure involved in endoplasmic-reticulum-associated protein synthesis).

## Orthologs
* signal recognition particle subunit SRP54 (SRP54, ffh, K03106): human SRP54; budding yeast SRP54; Arabidopsis ATHSRP54A, AT1G48900, CPSRP54, AT5G49500, AT5G66970; E. coli ffh

## History
* EC 3.6.5.4 created 2000 as EC 3.6.1.49, transferred 2003 to EC 3.6.5.4

## References
* Connolly T and Gilmore R. The signal recognition particle receptor mediates the GTP-dependent displacement of SRP from the signal sequence of the nascent polypeptide. Cell 57:599-610 (1989) PMID:2541918
* Connolly T et al. Requirement of GTP hydrolysis for dissociation of the signal recognition particle from its receptor. Science 252:1171-3 (1991) PMID:1851576
* Miller JD et al. GTP binding and hydrolysis by the signal recognition particle during initiation of protein translocation. Nature 366:351-4 (1993) PMID:8247130
* Freymann DM et al. Structure of the conserved GTPase domain of the signal recognition particle. Nature 385:361-4 (1997) PMID:9002524
